Type: protein
Organism: Homo sapiens

Curated causal relations that act on it:
1. SIRT2 (NAD-dependent protein deacetylase sirtuin-2) up-regulates the activity of [this protein] by deacetylation at Lys100 (GGLTGLNkAETAAKH).
  Evidence (PMID 24786789; Homo sapiens): Here we report that PGAM is acetylated at lysine 100 (K100), an active site residue that is invariably conserved from bacteria, to yeast, plant, and mammals. K100 acetylation is detected in fly, mouse, and human cells and in multiple tissues and decreases PGAM2 activity. The cytosolic protein deacetylase sirtuin 2 (SIRT2) deacetylates and activates PGAM2.
2. FGFR1 (Fibroblast growth factor receptor 1) up-regulates the activity of [this protein] by phosphorylation.
  Evidence (PMID 23653202; Homo sapiens): Nevertheless, these data suggest that FGFR1 dependent tyrosine phosphorylation " further " enhances [this protein] activation. Phosphorylation of [this protein] WT by FGFR1 resulted in a significant increase in the amount of bound 2,3-BPG analogue, whereas substitution of [this protein] Y26 abolished enhanced binding of cofactor in the presence of rFGFR1 (XREF_FIG).
3. PAK1 (Serine/threonine-protein kinase PAK 1) down-regulates [this protein] by phosphorylation at Ser23 (WNLENRFsGWYDADL), Ser118 (QVKIWRRsYDVPPPP).
  Evidence (PMID 12189148; Homo sapiens, neutrophil; Activated pak1): Activated pak1 inhibits glycolysis by association of its catalytic domain with pgam-b and subsequent phosphorylation of the enzyme on serine residues 23 and 118, thereby abolishing pgam activity.

Regulated entity: PGAM1
Identifier: P18669
Protein name: Phosphoglycerate mutase 1